Text mining of the figure suggests these Homo sapiens genes: BAX, BCL2, CASP3

Caption: Mechanism of cell death in murine lung epithelial cells after repeated cycles of hyperoxia, radiation, and double-hit combination challenge. Hyperoxia and radiation exposure generates reactive oxygen species (ROS) that lead to increases in DNA damage. Oxidative stress induces the expression of cytoprotective enzymes (HO-1 and Nqo1). We observed significant increases in molecular markers of DNA damage (γ-H2AX, GADD45α and cleaved-PARP), along with a key upstream executioners of apoptosis (cleaved caspase-3). (a) Additionally, we observed increased Annexin-V, a marker of apoptosis, and levels of apoptotic proteins (cleaved PARP, GADD45α, and cleaved caspase-3) and altered levels of cell signaling proteins (phopso-p53, p21, CDK1 and cyclin B1). Therefore, we propose that hyperoxia and radiation exposure (b) increase apoptosis (via ATP depletion and activation of the intrinsic apoptotic pathway) and G2/M cell cycle arrest, ultimately leading to (c) lung cell death. ↑ indicates an increase in gene expression or protein levels; ↓ indicates a decrease in gene expression or protein levels.
Paper: Novel Double-Hit Model of Radiation and Hyperoxia-Induced Oxidative Cell Damage Relevant to Space Travel. Ralph A. Pietrofesa, et al. Int J Mol Sci. 2016 Jun;17(6):953. PMC4926486, F12
Pathway figure: Mechanism of cell death in murine lung epithelial cells after repeated cycles of hyperoxia, radiation, and double-hit combination challenge
